CK2
Artemia salina OX=85549, iPTMnet

Note: the organism is that of the substrates

Substrates (phosphorylation sites) (2):
- P12262: S90 (UniProt); PMID 3403515
- P80350: S173 (UniProt); PMID 7527388
